MNXR145401: L amino acid ligase Gly Cys

Reaction: glycine (MNXM29) + ATP (MNXM3) + L-cysteine (MNXM738068) = ADP (MNXM40333) + Gly Cys (MNXM737700) + phosphate (MNXM9)
Not balanced or not checked.
Compounds:
- glycine (MNXM29; chebi:57305), C2H5NO2, charge 0, SMILES [NH3+]CC(=O)[O-]
- ATP (MNXM3; chebi:30616), C10H12N5O13P3, charge -4, SMILES NC1=NC=NC2=C1N=CN2[C@@H]1O[C@H](COP(=O)([O-])OP(=O)([O-])OP(=O)([O-])[O-])[C@@H](O)[C@H]1O
- L-cysteine (MNXM738068; chebi:35235), C3H7NO2S, charge 0, SMILES [NH3+][C@@H](CS)C(=O)[O-]
- ADP (MNXM40333; chebi:456216), C10H12N5O10P2, charge -3, SMILES NC1=NC=NC2=C1N=CN2[C@@H]1O[C@H](COP(=O)([O-])OP(=O)([O-])[O-])[C@@H](O)[C@H]1O
- Gly Cys (MNXM737700; biggM:gly_cys__L)
- phosphate (MNXM9; chebi:43474), HO4P, charge -2, SMILES [H]OP(=O)([O-])[O-]

The same reaction in each source database:
- BiGG LAAL9 (L amino acid ligase Gly Cys): ADP C10H12N5O10P2 + H+ + Phosphate + Gly Cys C5H10N2O3S = ATP C10H12N5O13P3 + L-Cysteine + Glycine
